DOCK1: pathway-derived functional interactions
Reactome functional interaction network. Organism: Homo sapiens.

DOCK1 acts on [activation, catalysis, same complex, shared input] RAC1.
DOCK1 acts on [catalysis, same complex, shared input] CDC42.
DOCK1 is functionally linked, without direction, to [same complex, shared input] ABLIM1, ABLIM2, ABLIM3, BCAR1, CD247, CD3G, CRK, DCC, ELMO1, FCGR1A, FCGR2A, FCGR3A, FYN, HSP90AA1, IGHG1, IGHG2, IGHG3, IGHG4, IGHV, IGHV1-2, IGHV1-46, IGHV1-69, IGHV2-5, IGHV2-70, IGHV3-11, IGHV3-13, IGHV3-23, IGHV3-30, IGHV3-33, IGHV3-48, IGHV3-53, IGHV3-7, IGHV3-9, IGHV4-34, IGHV4-39, IGHV4-59, IGHV7-81, IGKC, IGKV1-12, IGKV1-16, IGKV1-17, IGKV1-33, IGKV1-39, IGKV1-5, IGKV1D-12, IGKV1D-16, IGKV2-29, IGKV2-30, IGKV2D-28, IGKV2D-30, IGKV2D-40, IGKV3-11, IGKV3-15, IGKV3-20, IGKV3D-20, IGKV4-1, IGKV5-2, IGLC1, IGLC2, IGLC3, IGLC6, IGLC7, IGLV, IGLV1-40, IGLV1-44, IGLV1-47, IGLV1-51, IGLV2-11, IGLV2-14, IGLV2-23, IGLV2-8, IGLV3-1, IGLV3-19, IGLV3-21, IGLV3-25, IGLV3-27, IGLV6-57, IGLV7-43, KDR, NCK1, NTN1, PTK2, PXN, RHOG, SHB, SRC, SYK, V1-11, V1-13, V1-16, V1-20, V1-3, V1-5, V1-7, V1-9, V2-11, V2-15, V2-17, V2-19, V2-8, V3-2, V3-3, V3-4, V4-1, V4-2, V4-6, V5-1, V5-4, V5-6, VEGFA, WASL, YES1.
DOCK1 is functionally linked, without direction, to [same complex] ELMO2.